Curated chemical-gene interactions, Comparative Toxicogenomics Database
Organism: organism not stated

The compound results in decreased activity of protein:
- MMUT (PMID 2327967)

Compound: hydroxycobalamin(c-lactam) (MeSH C071541)
